Organism: Bacillus subtilis 168
Source: DBTBS 4.1
Positions: relative to the transcription start

Repressed targets (1):
- yklA: SigA promoter, site TCAAATTTAATTGTGTACAATTTAATTGTA at -27:+3, Fuangthong M, et al. (2001): PE RG DP

Regulon: YkmA regulon
None
Factor type: MarR family
